6-phospho-beta-D-glucosyl-(1->4)-D-glucose 6-phosphoglucohydrolase
KEGG reaction R00839

[Equation]
6-Phospho-beta-D-glucosyl-(1,4)-D-glucose + H2O <=> D-Glucose + D-Glucose 6-phosphate

[Compounds]
H2O (C00001, H2O)
D-Glucose (C00031, C6H12O6)
D-Glucose 6-phosphate (C00092, C6H13O9P)
6-Phospho-beta-D-glucosyl-(1,4)-D-glucose (C04534, C12H23O14P)

[Substrate-product pairs]
D-Glucose / 6-Phospho-beta-D-glucosyl-(1,4)-D-glucose (RC00049)
D-Glucose 6-phosphate / 6-Phospho-beta-D-glucosyl-(1,4)-D-glucose (RC00049)

[Pathways]
Starch and sucrose metabolism (map00500)

[Enzymes]
6-phospho-beta-glucosidase (EC 3.2.1.86)

[Orthologs]
6-phospho-beta-glucosidase (celF, K01222): E. coli chbF
6-phospho-beta-glucosidase (bglA, K01223): E. coli ascB, bglA, bglB

[Comment]
Same as: R06112

[Cross-references]
RHEA: 10775
